Equation: 5alpha-androstane-3alpha,17beta-diol + NAD(+) = 17beta-hydroxy-5alpha-androstan-3-one + NADH + H(+)
Left side:
- 5alpha-androstane-3alpha,17beta-diol [5α-androstane-3α,17β-diol]: CHEBI:36713; formula C19H32O2, charge 0; SMILES C[C@]12CC[C@@H](O)C[C@@H]1CC[C@@H]1[C@@H]2CC[C@]2(C)[C@@H](O)CC[C@@H]12
- NAD(+) [NAD(1−)]: CHEBI:57540; formula C21H26N7O14P2, charge -1; SMILES NC(=O)c1ccc[n+]([C@@H]2O[C@H](COP(=O)([O-])OP(=O)([O-])OC[C@H]3O[C@@H](n4cnc5c(N)ncnc54)[C@H](O)[C@@H]3O)[C@@H](O)[C@H]2O)c1
Right side:
- 17beta-hydroxy-5alpha-androstan-3-one [17β-hydroxy-5α-androstan-3-one]: CHEBI:16330; formula C19H30O2, charge 0; SMILES C[C@]12CCC(=O)C[C@@H]1CC[C@@H]1[C@@H]2CC[C@]2(C)[C@@H](O)CC[C@@H]12
- NADH [NADH(2−)]: CHEBI:57945; formula C21H27N7O14P2, charge -2; SMILES NC(=O)C1=CN([C@@H]2O[C@H](COP(=O)([O-])OP(=O)([O-])OC[C@H]3O[C@@H](n4cnc5c(N)ncnc54)[C@H](O)[C@@H]3O)[C@@H](O)[C@H]2O)C=CC1
- H(+) [hydron]: CHEBI:15378; formula H, charge 1; SMILES [H+]
Reaction SMILES (left to right): [H][C@@]12CC[C@]3([H])[C@]([H])(CC[C@]4(C)[C@@H](O)CC[C@@]34[H])[C@@]1(C)CC[C@@H](O)C2.NC(=O)C1=CC=C[N+]([C@@H]2O[C@H](COP(=O)([O-])OP(=O)([O-])OC[C@H]3O[C@@H](N4C=NC5=C4N=CN=C5N)[C@H](O)[C@@H]3O)[C@@H](O)[C@H]2O)=C1>>[H][C@@]12CC[C@]3([H])[C@]([H])(CC[C@]4(C)[C@@H](O)CC[C@@]34[H])[C@@]1(C)CCC(=O)C2.NC(=O)C1=CN([C@@H]2O[C@H](COP(=O)([O-])OP(=O)([O-])OC[C@H]3O[C@@H](N4C=NC5=C4N=CN=C5N)[C@H](O)[C@@H]3O)[C@@H](O)[C@H]2O)C=CC1.[H+]
Status: approved, chemically balanced.
Specific form of: androstan-3alpha,17beta-diol + NAD(+) = 17beta-hydroxyandrostanone + NADH + H(+) (RHEA:22400)

Enzymes curated in Swiss-Prot (31 proteins, 8 organisms):
- Drosophila melanogaster (Fruit fly): scu (O18404; physiological direction right-to-left; experimental; PMID:12917011)
- Homo sapiens (Human): HSD17B6 (O14756; physiological direction right-to-left; experimental; PMID:11360992); RDH16 (O75452; experimental; PMID:10329026, PMID:9677409); AKR1C4 (P17516; experimental; PMID:10998348, PMID:14672942); AKR1C3 (P42330; experimental; PMID:10998348); AKR1C2 (P52895; experimental; PMID:10998348, PMID:14672942); AKR1C1 (Q04828; experimental; PMID:10998348); RDH5 (Q92781; experimental; PMID:9931293); HSD17B10 (Q99714; physiological direction right-to-left; experimental; PMID:12917011); DHRS9 (Q9BPW9; experimental; PMID:11294878)
- Mus musculus (Mouse): Hsd17b10 (O08756; physiological direction right-to-left; by similarity); Rdh16 (O54909; experimental; PMID:9407098); Rdh5 (O55240; by similarity); Dhrs9 (Q58NB6; by similarity); Hsd17b6 (Q9R092; physiological direction right-to-left; experimental; PMID:10537158)
- Rattus norvegicus (Rat): Hsd17b6 (O54753; physiological direction right-to-left; experimental; PMID:9188497); Hsd17b10 (O70351; physiological direction right-to-left; by similarity); Rdh16 (P50170; by similarity); Dhrs9 (Q8VD48; by similarity)
- Bos taurus (Bovine): HSD17B10 (O02691; physiological direction right-to-left; by similarity); AKR1C3 (P05980; by similarity); AKR1C4 (P52898; by similarity); RDH5 (Q27979; by similarity); HSD17B6 (Q3T001; physiological direction right-to-left; by similarity); DHRS9 (Q8HYR6; by similarity)
- Macaca fascicularis (Crab-eating macaque) (Cynomolgus monkey): AKR1C4 (Q95JH5; by similarity); AKR1C1 (Q95JH7; by similarity)
- Macaca fuscata fuscata (Japanese macaque): AKR1C4 (Q95JH4; by similarity); AKR1C1 (Q95JH6; by similarity)
- Pongo abelii (Sumatran orangutan) (Pongo pygmaeus abelii): AKR1C3 (Q5R7C9; by similarity); AKR1C1 (Q5REQ0; by similarity)

Literature: PMID:9407098, PMID:12917011, PMID:9931293, PMID:11294878, PMID:11360992, PMID:10998348, PMID:14672942, PMID:9677409

Enzyme classification: EC 1.1.1.53, 3alpha(or 20beta)-hydroxysteroid dehydrogenase
Gene Ontology function: GO:0047044 androstan-3-alpha,17-beta-diol dehydrogenase (NAD+) activity
Cross-references: KEGG R04330
Rhea entry RHEA:42004.
